Glucoaubrietin
KEGG compound C17273
Also called: 4-Methoxybenzyl glucosinolate

Properties:
  Formula: C15H21NO10S2
  Exact mass: 439.0607
  Mol weight: 439.4579

Classification:
  Phytochemical compounds > Amino acid related compounds > Glucosinolates > Glucosinolates derived from tyrosine

Cross-references:
  PubChem: 96023678
  ChEBI: 81000
  NIKKAJI: J1.176.508D
